RBBP8 (retinoblastoma binding protein 8)
Signalling relations curated in SPIKE. Organism: Homo sapiens.

- Member of: RBBP8-BRCA1 (complex); CTBP-CTIP-BRCA1 (complex)
- Upstream: SIRT6 activates (+) RBBP8 by deacetylation [Kaidi 2010, PMID 20829486]
- Upstream: E2F4 activates (+) RBBP8 by transcription regulation. CDTYPE:UNKNOWN_TRANSITION
CELLDESIGNER_TYPE: TRANSCRIPTIONGenerated from Curie catalysis cre1158 and reaction (re1158) [Calzone 2008, PMID 18319725]
- Upstream: E2F6 inhibits (-) RBBP8 by transcription regulation. Generated from Curie catalysis cre1014 and reaction () [Calzone 2008, PMID 18319725] [Oberley 2003, PMID 12909625]
- Upstream: E2F1 activates (+) RBBP8 by transcription regulation. CDTYPE:UNKNOWN_TRANSITION
CELLDESIGNER_TYPE: TRANSCRIPTIONGenerated from Curie catalysis cre980 and reaction () [Calzone 2008, PMID 18319725]
- Upstream: ATM regulates (effect not stated) RBBP8 by phosphorylation [Li S 2000, PMID 10910365] [Matsuoka 2007, PMID 17525332] [Chinnadurai 2006, PMID 16249056]
- Upstream: ATM inhibits (-) the regulation of BRCA1 by RBBP8 by phosphorylation, acting on RBBP8. RBBP8 is CtIP (BRCA1 inhibitor) [Li S 2000, PMID 10910365]
- Upstream: CycA-Cdk2 activates (+) RBBP8 by phosphorylation [Huertas 2009, PMID 19202191]
- Upstream: CycA-Cdk1 activates (+) RBBP8 by phosphorylation [Huertas 2009, PMID 19202191]
- Upstream: MRN activates (+) RBBP8 by physical interaction [Sartori 2007, PMID 17965729]
- Upstream: BRCA1 inhibits (-) RBBP8 by transcription regulation [Sartori 2007, PMID 17965729]
- Upstream: BRCA1 activates (+) RBBP8 by ubiquitination [Greenberg 2008, PMID 18369654]
- Downstream: RBBP8 activates (+) ATR by physical interaction [Sartori 2007, PMID 17965729]
- Downstream: RBBP8 inhibits (-) BRCA1 by physical interaction. RBBP8 is CtIP [Yu X 1998, PMID 9738006]
- Downstream: RBBP8 activates (+) the regulation of ssDNA by DSB, acting on DSB. Shown in the S. cerevisiae homo;og. [Mimitou 2008, PMID 18806779] [Rass 2009, PMID 19633668] [Sartori 2007, PMID 17965729]
- Downstream: RBBP8 activates (+) MRN by physical interaction, acting on MRE11 [Sartori 2007, PMID 17965729]
- Interacts with: RB1 (IP) [PMID 9721205, 10779361, 16189514]; NBN [PMID 18171670]; HID1 (IP) [PMID 16189514]; PIN1 (IP) [PMID 16189514, 16713569]; FXR2 (IP) [PMID 16189514, 16713569]; LMO2 (IP) [PMID 11751867, 16189514]; SIRT6 [PMID 20829486]; MRN (IP) [PMID 17965729]; BRCA1 (IP) [PMID 9811458, 16713569, 19442256]; IKZF3 (IP) [PMID 12015313, 16189514]; ABRAXAS1 (IP) [PMID 17525340]; PCNA [PMID 19342888]; RBL1 (IP) [PMID 10449734, 16189514]; RBL2 (Y2H) [PMID 9721205, 10449734]; AATF (IP) [PMID 10783144, 16189514]; LIMS1 (IP) [PMID 16189514]; LMO4 [PMID 11751867]; CTBP1 (IP) [PMID 9535825, 11313276, 16713569]; IKZF1 (IP) [PMID 11959865, 16189514]; NTAQ1 (Y2H) [PMID 16189514, 17145710]